MNXR154309: Acyl-CoA: diacylglycerol acyltransferase (18:1(9Z)/16:1(9Z)/16:1(9Z))

Reaction: Triacylglycerol (18:1(9Z)/16:1(9Z)/16:1(9Z)) + CoA = (9Z)-hexadecenoyl-CoA + 1,2-Diacyl-sn-glycerol (1-(9Z)-octadecenoyl,2-(9Z)-hexadecenoyl, 18:1(9Z)/16:1(9Z))
Not balanced or not checked.
Compounds:
- Triacylglycerol (18:1(9Z)/16:1(9Z)/16:1(9Z)) (MNXM1094216; biggM:tag1819Z1619Z1619Z)
- CoA (MNXM727276; chebi:57287), C21H32N7O16P3S, charge -4, SMILES CC(C)(COP(=O)([O-])OP(=O)([O-])OC[C@H]1O[C@@H](N2C=NC3=C2N=CN=C3N)[C@H](O)[C@@H]1OP(=O)([O-])[O-])[C@@H](O)C(=O)NCCC(=O)NCCS
- (9Z)-hexadecenoyl-CoA (MNXM1364251; chebi:61540), C37H60N7O17P3S, charge -4, SMILES CCCCCC/C=C\CCCCCCCC(=O)SCCNC(=O)CCNC(=O)[C@H](O)C(C)(C)COP(=O)([O-])OP(=O)([O-])OC[C@H]1O[C@@H](N2C=NC3=C2N=CN=C3N)[C@H](O)[C@@H]1OP(=O)([O-])[O-]
- 1,2-Diacyl-sn-glycerol (1-(9Z)-octadecenoyl,2-(9Z)-hexadecenoyl, 18:1(9Z)/16:1(9Z)) (MNXM147343; biggM:12dgr1819Z1619Z)

The same reaction in each source database:
- BiGG ACOADAGAT_OLE_HDE_HDE_c (Acyl-CoA: diacylglycerol acyltransferase (18:1(9Z)/16:1(9Z)/16:1(9Z))): Coenzyme A + Triacylglycerol (18:1(9Z)/16:1(9Z)/16:1(9Z)) = Hexadecenoyl-CoA (n-C16:1CoA) + 1,2-Diacyl-sn-glycerol (1-(9Z)-octadecenoyl,2-(9Z)-hexadecenoyl, 18:1(9Z)/16:1(9Z))
